Pathway figure: Ion elemental-optimized layered double hydroxide nanoparticles promote chondrogenic differentiation and intervertebral disc regeneration of mesenchymal stem cells through focal adhesion signaling pathway
Paper: Ion elemental-optimized layered double hydroxide nanoparticles promote chondrogenic differentiation and intervertebral disc regeneration of mesenchymal stem cells through focal adhesion signaling pathway. Zhaojie Wang, et al. Bioact Mater. 2023 Apr;22:75-90. PMC9520222, F8
Candidate Homo sapiens genes, from OCR of the figure and alias matching: CDC42, SOX9, COL6A1, COL1A1, COL3A1

Caption: Schematic diagram of the function and mechanism of IDD model with or without LDH treatment. Without LDH treatment, the intervertebral disc was characterized of reduced disc height, destroyed structure, and loss of physiological function. While, the optimized LDH-pretreated cell transplantation enhanced the chondrogenic differentiation and in situ intervertebral disc regeneration through focal adhesion signaling pathways.
